Schematic depicting the proposed molecular mechanism by which citrate regulates cellular redox signaling pathways in BMSCs
Citrate reduced oxidative damage in stem cells by regulating cellular redox signaling pathways and represent a potential treatment for oxidative stress-induced diseases. Xiaopei Wu, et al. Redox Biol. 2019 Feb;21:101057. PMC6302140, F11

Schematic depicting the proposed molecular mechanism by which citrate regulates cellular redox signaling pathways in BMSCs. Citrate increases the cellular anti-oxidant capacity under oxidative stress conditions via different mechanisms. Citrate may serve as a metal iron chelator to prevent reaction of free radicals under physiological conditions. Citrate may regulate PPARγ expression. As PPARγ is a central organizer of the anti-inflammatory and anti-oxidant responses, inhibition of this protein may disrupt the cellular redox signaling pathways regulated by citrate. Third, citrate directly regulates anti-oxidant proteins via a PPARγ independent pathway. The combination of all these mechanisms regulates the expression of proteins and increases cellular anti-oxidant capacity. PPARγ may be a key molecule in citrate-mediated redox signaling.

Candidate Homo sapiens genes, from OCR of the figure and alias matching: SGSH, ATP6V1D, GOLT1B, MYL12B, TUBB3, RAB27A, SOD2, EDF1, PAFAH1B3, DCXR, COX7B
